Organism: Homo sapiens
Source: miRTarBase
Content: experimentally tested microRNA to target interactions; genes are those of the organism named

Weak evidence from HITS-CLIP, PMID 19536157 (7):
CDC27, FEM1A, GRID1, LINC00598, LTB4R2, NLRC5, RAB21

Weak evidence from HITS-CLIP, PMID 23313552 (6):
ALDH6A1, MED28, PTPDC1, RNF144B, SLC6A8, TMPO

Weak evidence from HITS-CLIP, PMID 23824327 (9):
- DBT (dihydrolipoamide branched chain transacylase E2)
- ITGA1 (integrin subunit alpha 1)
- PTPRE (protein tyrosine phosphatase receptor type E)
- PIWIL1 (piwi like RNA-mediated gene silencing 1)
- ANAPC7 (anaphase promoting complex subunit 7)
- SIRAL2 (SIR2 antiphage like 2)
- DPF2 (double PHD fingers 2)
- PEX26 (peroxisomal biogenesis factor 26)
- RNF152 (ring finger protein 152)

Weak evidence from PAR-CLIP, PMID 20371350 (2):
- P2RX3 (purinergic receptor P2X 3)
- BBS10 (Bardet-Biedl syndrome 10)

Weak evidence from PAR-CLIP, PMID 21572407 (4):
- MAT2A (methionine adenosyltransferase 2A)
- PNISR (PNN interacting serine and arginine rich protein)
- PPP1R1A (protein phosphatase 1 regulatory inhibitor subunit 1A)
- PURB (purine rich element binding protein B)

Weak evidence from PAR-CLIP, PMID 22012620 (3):
PAFAH1B2, TXNIP, SPA17

Weak evidence from PAR-CLIP, PMID 23446348 (5):
MRGBP PHF19 ESR2 KLHL15 MRPL17

Weak evidence from PAR-CLIP, PMID 23592263 (5):
YOD1 TMTC3 CENPN NUP133 CHTF8

Weak evidence from PAR-CLIP, PMID 26701625 (1):
MKNK2

Weak evidence from PAR-CLIP, PMID 27292025 (3):
- MPHOSPH9 (M-phase phosphoprotein 9)
- NAA10 (N-alpha-acetyltransferase 10, NatA catalytic subunit)
- VSTM4 (V-set and transmembrane domain containing 4)

microRNA: hsa-miR-3126-3p
